Molecular characterization and potential therapeutic strategies in human angiosarcoma
Angiosarcoma: a systematic review of biomarkers in diagnosis, prognosis, and therapeutic strategies. Huyen Thuc Tran Luong, et al. Front Oncol. 2025;15(NA). PMC12259444, F2

Overview of molecular characterization and potential therapeutic strategies in human angiosarcoma. The figure highlights recurrent genetic alterations (e.g., TP53, POT1, MYC, PTPRB, KDR), metabolic pathway dysregulation (VEGF, ANGPT-TIE, PI3K/Akt/mTOR, MAPK/ERK), and characteristic protein profiles (e.g., ERG, FLI-1, Vimentin, CD31, CD34), alongside corresponding targeted therapies

Candidate Homo sapiens genes, from OCR of the figure and alias matching: CD34, VWF, PTEN, PDK1, TP53, PTPRB, MYC, ERG, POT1, TSC2, TSC1, RHEB, MTOR
